FMN regulon
Vibrio parahaemolyticus RIMD 2210633, RegPrecise 3

Biological process: Riboflavin biosynthesis
Effector: Flavin mononucleotide
Regulator family: RF00050
Regulog: FMN - Vibrionales
Regulator type: RNA regulatory element
Size: 1 genes in 1 operons
Method: comparative genomics reconstruction; positions are relative to the first gene's start codon

Regulated operons:
Operon ribB
  Element: ATTGTTCTCAGGGCG... at -253 (score 128)
  ribB (VPA1250): 3,4-dihydroxy-2-butanone 4-phosphate synthase
